Sodium Chloride (part 1 of 12)
Homo sapiens, Comparative Toxicogenomics Database, MeSH D012965

Sodium Chloride results in increased expression of mRNA:
- CASP2, CASP8, CCL2, CEBPA, COL1A1, FGFR, FOS, MMP2, PDGFRA, PDGFRB, PLA2G4A, PRKCA, PTK2, RELA, TP53, VEGFA, VHL, VIM (PMID 23634900)
- CXCL8, ICAM1, IL1A, IL1B, IL6 (PMID 11378323)
- FGF2, HBEGF, NFAT5, TGFB1, TGFB2 (PMID 26800359)
- SLC6A12 (PMID 16303854)

Sodium Chloride results in increased expression of protein:
- BAX, CASP1, IL1B, IL6, NLRP3, PYCARD, TNF (PMID 37865300)
- AVP (PMID 7923825)
- ICAM1 (PMID 23629852)

Sodium Chloride results in decreased expression of protein:
- BCL2, OCLN, SIRT1, TJP1 (PMID 37865300)

Sodium Chloride results in decreased expression of mRNA:
- FOXO1, PTPN6 (PMID 23634900)
- CDKN1A (PMID 24211769)

Sodium Chloride results in decreased activity of protein:
- CAT, SOD1 (PMID 37865300)

Sodium Chloride results in increased activity of protein:
- NFAT5 (PMID 16303854)
- PGR (PMID 9879984)

Sodium Chloride results in increased cleavage of protein:
- CASP3 (PMID 37865300)

Sodium Chloride results in increased secretion of protein:
- FGF2 (PMID 26800359)

Interactions in context:
- [Sodium Chloride co-treated with Furaldehyde] results in increased expression of A2ML1 protein (PMID 38598786)
- [Sodium Chloride co-treated with Furaldehyde] results in increased expression of and affects the localization of A2ML1 protein (PMID 38598786)
- [Sodium Chloride co-treated with pyrogallol 1,3-dimethyl ether] results in decreased expression of A2ML1 protein (PMID 38598786)
- [Sodium Chloride co-treated with pyrogallol 1,3-dimethyl ether] results in increased expression of AARS1 protein (PMID 38598786)
- [Sodium Chloride co-treated with Furaldehyde] results in decreased expression of and affects the localization of ABCC1 protein (PMID 38598786)
- [Sodium Chloride co-treated with pyrogallol 1,3-dimethyl ether] results in increased expression of and affects the localization of ABCC1 protein (PMID 38598786)
- [Sodium Chloride co-treated with Furaldehyde] results in increased expression of and affects the localization of ABCE1 protein (PMID 38598786)
- [Sodium Chloride co-treated with pyrogallol 1,3-dimethyl ether] results in decreased expression of and affects the localization of ABCE1 protein (PMID 38598786)
- [Sodium Chloride co-treated with Furaldehyde] results in decreased expression of and affects the localization of ABI1 protein (PMID 38598786)
- [Sodium Chloride co-treated with Furaldehyde] results in decreased expression of and affects the localization of ABLIM1 protein (PMID 38598786)
- [Sodium Chloride co-treated with pyrogallol 1,3-dimethyl ether] results in increased expression of and affects the localization of ABLIM1 protein (PMID 38598786)
- [Sodium Chloride co-treated with Furaldehyde] results in decreased expression of ACACA protein (PMID 38598786)
- [Sodium Chloride co-treated with Furaldehyde] results in increased expression of and affects the localization of ACACA protein (PMID 38598786)
- [Sodium Chloride co-treated with pyrogallol 1,3-dimethyl ether] results in decreased expression of and affects the localization of ACACA protein (PMID 38598786)
- [Sodium Chloride co-treated with pyrogallol 1,3-dimethyl ether] results in increased expression of ACACA protein (PMID 38598786)
- [Sodium Chloride co-treated with pyrogallol 1,3-dimethyl ether] results in decreased expression of and affects the localization of ACAD9 protein (PMID 38598786)
- [Sodium Chloride co-treated with Furaldehyde] results in increased expression of and affects the localization of ACADVL protein (PMID 38598786)
- [Sodium Chloride co-treated with Furaldehyde] results in decreased expression of ACAT1 protein (PMID 38598786)
- [Sodium Chloride co-treated with Furaldehyde] results in increased expression of ACAT2 protein (PMID 38598786)
- [Sodium Chloride co-treated with pyrogallol 1,3-dimethyl ether] results in decreased expression of ACAT2 protein (PMID 38598786)
- ACE gene polymorphism affects the susceptibility to [Enalapril co-treated with Sodium Chloride] (PMID 20829712)
- ACE gene polymorphism inhibits the reaction [[Enalapril co-treated with Sodium Chloride] results in increased susceptibility to AGT protein modified form] (PMID 20829712)
- [Sodium Chloride co-treated with Furaldehyde] results in increased expression of and affects the localization of ACLY protein (PMID 38598786)
- [Sodium Chloride co-treated with pyrogallol 1,3-dimethyl ether] results in decreased expression of and affects the localization of ACLY protein (PMID 38598786)
- [Sodium Chloride co-treated with Furaldehyde] results in increased expression of and affects the localization of ACO2 protein (PMID 38598786)
- [Sodium Chloride co-treated with pyrogallol 1,3-dimethyl ether] results in decreased expression of and affects the localization of ACO2 protein (PMID 38598786)
- [Sodium Chloride co-treated with pyrogallol 1,3-dimethyl ether] results in increased expression of ACO2 protein (PMID 38598786)
- [Sodium Chloride co-treated with Furaldehyde] results in decreased expression of ACOT13 protein (PMID 38598786)
- [Sodium Chloride co-treated with Furaldehyde] results in increased expression of and affects the localization of ACOT7 protein (PMID 38598786)
- [Sodium Chloride co-treated with Furaldehyde] results in decreased expression of ACOT9 protein (PMID 38598786)
- [Sodium Chloride co-treated with pyrogallol 1,3-dimethyl ether] results in increased expression of ACOT9 protein (PMID 38598786)
- [Sodium Chloride co-treated with Furaldehyde] results in increased expression of and affects the localization of ACP1 protein (PMID 38598786)
- [Sodium Chloride co-treated with pyrogallol 1,3-dimethyl ether] results in decreased expression of and affects the localization of ACP1 protein (PMID 38598786)
- [Sodium Chloride co-treated with Furaldehyde] results in decreased expression of ACSL1 protein (PMID 38598786)
- [Sodium Chloride co-treated with Furaldehyde] results in increased expression of and affects the localization of ACSL1 protein (PMID 38598786)
- [Sodium Chloride co-treated with pyrogallol 1,3-dimethyl ether] results in decreased expression of and affects the localization of ACSL1 protein (PMID 38598786)
- [Sodium Chloride co-treated with Furaldehyde] results in decreased expression of ACSL3 protein (PMID 38598786)
- [Sodium Chloride co-treated with Furaldehyde] results in increased expression of and affects the localization of ACTBL2 protein (PMID 38598786)
- [Sodium Chloride co-treated with pyrogallol 1,3-dimethyl ether] results in decreased expression of and affects the localization of ACTBL2 protein (PMID 38598786)
- [Sodium Chloride co-treated with Furaldehyde] results in decreased expression of and affects the localization of ACTN4 protein (PMID 38598786)
- [Sodium Chloride co-treated with Furaldehyde] results in increased expression of ACTN4 protein (PMID 38598786)
- [Sodium Chloride co-treated with pyrogallol 1,3-dimethyl ether] results in decreased expression of ACTN4 protein (PMID 38598786)
- [Sodium Chloride co-treated with pyrogallol 1,3-dimethyl ether] results in increased expression of and affects the localization of ACTN4 protein (PMID 38598786)
- [Sodium Chloride co-treated with Furaldehyde] results in increased expression of and affects the localization of ACTR1A protein (PMID 38598786)
- [Sodium Chloride co-treated with Furaldehyde] results in increased expression of and affects the localization of ACTR2 protein (PMID 38598786)
- [Sodium Chloride co-treated with pyrogallol 1,3-dimethyl ether] results in decreased expression of and affects the localization of ACTR2 protein (PMID 38598786)
- [Sodium Chloride co-treated with Furaldehyde] results in increased expression of and affects the localization of ACTR3 protein (PMID 38598786)
- [Sodium Chloride co-treated with pyrogallol 1,3-dimethyl ether] results in decreased expression of and affects the localization of ACTR3 protein (PMID 38598786)
- [Sodium Chloride co-treated with Furaldehyde] results in increased expression of and affects the localization of ADH5 protein (PMID 38598786)
- [Sodium Chloride co-treated with pyrogallol 1,3-dimethyl ether] results in decreased expression of and affects the localization of ADH5 protein (PMID 38598786)
- [Sodium Chloride co-treated with Furaldehyde] results in decreased expression of and affects the localization of AFDN protein (PMID 38598786)
- [Enalapril co-treated with Sodium Chloride] results in increased susceptibility to AGT protein modified form (PMID 20829712)
- [Sodium Chloride co-treated with Furaldehyde] results in increased expression of and affects the localization of AHCY protein (PMID 38598786)
- [Sodium Chloride co-treated with pyrogallol 1,3-dimethyl ether] results in decreased expression of and affects the localization of AHCY protein (PMID 38598786)
- [Sodium Chloride co-treated with Furaldehyde] results in decreased expression of AHNAK protein (PMID 38598786)
- [Sodium Chloride co-treated with Furaldehyde] results in decreased expression of and affects the localization of AHNAK protein (PMID 38598786)
- [Sodium Chloride co-treated with pyrogallol 1,3-dimethyl ether] results in decreased expression of AHNAK protein (PMID 38598786)
- [Sodium Chloride co-treated with pyrogallol 1,3-dimethyl ether] results in decreased expression of AHNAK2 protein (PMID 38598786)
- [Sodium Chloride co-treated with Furaldehyde] results in decreased expression of AIMP1 protein (PMID 38598786)
- [Sodium Chloride co-treated with Furaldehyde] results in increased expression of and affects the localization of AIMP1 protein (PMID 38598786)
- [Sodium Chloride co-treated with Furaldehyde] results in increased expression of and affects the localization of AK1 protein (PMID 38598786)
- [Sodium Chloride co-treated with pyrogallol 1,3-dimethyl ether] results in decreased expression of and affects the localization of AK1 protein (PMID 38598786)
- [Sodium Chloride co-treated with pyrogallol 1,3-dimethyl ether] results in increased expression of AK1 protein (PMID 38598786)
- [Sodium Chloride co-treated with Furaldehyde] results in increased expression of and affects the localization of AK2 protein (PMID 38598786)
- [Sodium Chloride co-treated with Furaldehyde] results in increased expression of and affects the localization of AK3 protein (PMID 38598786)
- [Sodium Chloride co-treated with pyrogallol 1,3-dimethyl ether] results in increased expression of AK3 protein (PMID 38598786)
- [Sodium Chloride co-treated with Furaldehyde] results in increased expression of AKR1A1 protein (PMID 38598786)
- [Sodium Chloride co-treated with Furaldehyde] results in increased expression of and affects the localization of AKR1A1 protein (PMID 38598786)
- [Sodium Chloride co-treated with pyrogallol 1,3-dimethyl ether] results in decreased expression of AKR1A1 protein (PMID 38598786)
- [Sodium Chloride co-treated with pyrogallol 1,3-dimethyl ether] results in decreased expression of and affects the localization of AKR1A1 protein (PMID 38598786)
- [Sodium Chloride co-treated with Furaldehyde] results in decreased expression of AKR1C2 protein (PMID 38598786)
- [Sodium Chloride co-treated with Furaldehyde] results in increased expression of and affects the localization of AKR1C2 protein (PMID 38598786)
- [Sodium Chloride co-treated with pyrogallol 1,3-dimethyl ether] results in increased expression of AKR1C2 protein (PMID 38598786)
- [Sodium Chloride co-treated with Furaldehyde] results in increased expression of and affects the localization of AKR7A2 protein (PMID 38598786)
- [Sodium Chloride co-treated with pyrogallol 1,3-dimethyl ether] results in increased expression of ALB protein (PMID 38598786)
- [Sodium Chloride co-treated with Furaldehyde] results in increased expression of and affects the localization of ALDH1A3 protein (PMID 38598786)
- [Sodium Chloride co-treated with pyrogallol 1,3-dimethyl ether] results in decreased expression of and affects the localization of ALDH1A3 protein (PMID 38598786)
- [Sodium Chloride co-treated with Furaldehyde] results in increased expression of and affects the localization of ALDH3A2 protein (PMID 38598786)
- [Sodium Chloride co-treated with Furaldehyde] results in increased expression of and affects the localization of ALDH9A1 protein (PMID 38598786)
- [Sodium Chloride co-treated with Furaldehyde] results in increased expression of and affects the localization of ALDOA protein (PMID 38598786)
- [Sodium Chloride co-treated with pyrogallol 1,3-dimethyl ether] results in decreased expression of and affects the localization of ALDOA protein (PMID 38598786)
- [Sodium Chloride co-treated with Furaldehyde] results in increased expression of ALDOC protein (PMID 38598786)
- [Sodium Chloride co-treated with Furaldehyde] results in increased expression of and affects the localization of ALDOC protein (PMID 38598786)
- [Sodium Chloride co-treated with pyrogallol 1,3-dimethyl ether] results in decreased expression of ALDOC protein (PMID 38598786)
- [Sodium Chloride co-treated with pyrogallol 1,3-dimethyl ether] results in decreased expression of and affects the localization of ALOX15B protein (PMID 38598786)
- [Sodium Chloride co-treated with pyrogallol 1,3-dimethyl ether] results in increased expression of ALOX15B protein (PMID 38598786)
- [Sodium Chloride co-treated with pyrogallol 1,3-dimethyl ether] results in decreased expression of and affects the localization of ANK3 protein (PMID 38598786)
- [Sodium Chloride co-treated with Furaldehyde] results in decreased expression of ANKRD22 protein (PMID 38598786)
- [Sodium Chloride co-treated with pyrogallol 1,3-dimethyl ether] results in decreased expression of and affects the localization of ANKRD22 protein (PMID 38598786)
- [Sodium Chloride co-treated with Furaldehyde] results in decreased expression of and affects the localization of ANXA1 protein (PMID 38598786)
- [Sodium Chloride co-treated with pyrogallol 1,3-dimethyl ether] results in decreased expression of ANXA1 protein (PMID 38598786)
- [Sodium Chloride co-treated with pyrogallol 1,3-dimethyl ether] results in increased expression of and affects the localization of ANXA1 protein (PMID 38598786)
- [Sodium Chloride co-treated with Furaldehyde] results in decreased expression of and affects the localization of ANXA11 protein (PMID 38598786)
- [Sodium Chloride co-treated with Furaldehyde] results in decreased expression of ANXA11 protein (PMID 38598786)
- [Sodium Chloride co-treated with Furaldehyde] results in increased expression of and affects the localization of ANXA2 protein (PMID 38598786)
- [Sodium Chloride co-treated with pyrogallol 1,3-dimethyl ether] results in decreased expression of and affects the localization of ANXA2 protein (PMID 38598786)
- [Sodium Chloride co-treated with Furaldehyde] results in increased expression of and affects the localization of ANXA3 protein (PMID 38598786)
- [Sodium Chloride co-treated with pyrogallol 1,3-dimethyl ether] results in decreased expression of and affects the localization of ANXA3 protein (PMID 38598786)
- [Sodium Chloride co-treated with pyrogallol 1,3-dimethyl ether] results in increased expression of and affects the localization of ANXA4 protein (PMID 38598786)
- [Sodium Chloride co-treated with Furaldehyde] results in increased expression of and affects the localization of ANXA5 protein (PMID 38598786)
- [Sodium Chloride co-treated with Furaldehyde] results in decreased expression of and affects the localization of ANXA7 protein (PMID 38598786)
- [Sodium Chloride co-treated with Furaldehyde] results in increased expression of ANXA7 protein (PMID 38598786)
- [Sodium Chloride co-treated with pyrogallol 1,3-dimethyl ether] results in decreased expression of ANXA7 protein (PMID 38598786)
- [Sodium Chloride co-treated with pyrogallol 1,3-dimethyl ether] results in increased expression of and affects the localization of ANXA7 protein (PMID 38598786)
- [Sodium Chloride co-treated with Furaldehyde] results in decreased expression of and affects the localization of ANXA8L1 protein (PMID 38598786)
- [Sodium Chloride co-treated with pyrogallol 1,3-dimethyl ether] results in increased expression of and affects the localization of ANXA8L1 protein (PMID 38598786)
- [Sodium Chloride co-treated with Furaldehyde] results in increased expression of and affects the localization of ANXA9 protein (PMID 38598786)
- [Sodium Chloride co-treated with pyrogallol 1,3-dimethyl ether] results in decreased expression of and affects the localization of ANXA9 protein (PMID 38598786)
- [Sodium Chloride co-treated with Furaldehyde] results in decreased expression of and affects the localization of AP1B1 protein (PMID 38598786)
- [Sodium Chloride co-treated with Furaldehyde] results in decreased expression of AP1B1 protein (PMID 38598786)
- [Sodium Chloride co-treated with pyrogallol 1,3-dimethyl ether] results in increased expression of and affects the localization of AP1G1 protein (PMID 38598786)
- [Sodium Chloride co-treated with Furaldehyde] results in decreased expression of AP2A1 protein (PMID 38598786)
- [Sodium Chloride co-treated with Furaldehyde] results in increased expression of and affects the localization of AP2A1 protein (PMID 38598786)
- [Sodium Chloride co-treated with Furaldehyde] results in decreased expression of AP2M1 protein (PMID 38598786)
- [Sodium Chloride co-treated with Furaldehyde] results in increased expression of APEH protein (PMID 38598786)
- [Sodium Chloride co-treated with pyrogallol 1,3-dimethyl ether] results in decreased expression of APEH protein (PMID 38598786)
- [Sodium Chloride co-treated with Furaldehyde] results in increased expression of APEX1 protein (PMID 38598786)
- [Sodium Chloride co-treated with pyrogallol 1,3-dimethyl ether] results in decreased expression of APEX1 protein (PMID 38598786)
- [Sodium Chloride co-treated with pyrogallol 1,3-dimethyl ether] results in increased expression of and affects the localization of APMAP protein (PMID 38598786)
- [MPO protein co-treated with Hydrogen Peroxide co-treated with Sodium Chloride] results in increased oxidation of APOA1 protein (PMID 33861588)
- [[MPO protein co-treated with Hydrogen Peroxide co-treated with Sodium Chloride] results in increased oxidation of APOA1 protein] which results in decreased activity of LCAT protein (PMID 33861588)
- [Sodium Chloride co-treated with Furaldehyde] results in decreased expression of and affects the localization of APOL2 protein (PMID 38598786)
- [Sodium Chloride co-treated with Furaldehyde] results in decreased expression of APOL2 protein (PMID 38598786)
- [Sodium Chloride co-treated with pyrogallol 1,3-dimethyl ether] results in increased expression of and affects the localization of APOL2 protein (PMID 38598786)
- [Sodium Chloride co-treated with pyrogallol 1,3-dimethyl ether] results in increased expression of APOL2 protein (PMID 38598786)
- [Sodium Chloride co-treated with Furaldehyde] results in decreased expression of ARCN1 protein (PMID 38598786)
- [Sodium Chloride co-treated with Furaldehyde] results in decreased expression of and affects the localization of ARF4 protein (PMID 38598786)
- [Sodium Chloride co-treated with pyrogallol 1,3-dimethyl ether] results in decreased expression of and affects the localization of ARF6 protein (PMID 38598786)
- [Sodium Chloride co-treated with Furaldehyde] results in decreased expression of and affects the localization of ARHGAP1 protein (PMID 38598786)
- [Sodium Chloride co-treated with pyrogallol 1,3-dimethyl ether] results in increased expression of and affects the localization of ARHGAP1 protein (PMID 38598786)
- [Sodium Chloride co-treated with Furaldehyde] results in increased expression of ARHGDIA protein (PMID 38598786)
- [Sodium Chloride co-treated with pyrogallol 1,3-dimethyl ether] results in decreased expression of ARHGDIA protein (PMID 38598786)
- [Sodium Chloride co-treated with Furaldehyde] results in decreased expression of ARHGEF1 protein (PMID 38598786)
- [Sodium Chloride co-treated with Furaldehyde] results in increased expression of and affects the localization of ARHGEF1 protein (PMID 38598786)
- [Sodium Chloride co-treated with pyrogallol 1,3-dimethyl ether] results in decreased expression of and affects the localization of ARHGEF1 protein (PMID 38598786)
- [Sodium Chloride co-treated with Furaldehyde] results in decreased expression of and affects the localization of ARL8B protein (PMID 38598786)
- [Sodium Chloride co-treated with Furaldehyde] results in increased expression of and affects the localization of ARPC1B protein (PMID 38598786)
- [Sodium Chloride co-treated with pyrogallol 1,3-dimethyl ether] results in decreased expression of and affects the localization of ARPC1B protein (PMID 38598786)
- [Sodium Chloride co-treated with Furaldehyde] results in increased expression of and affects the localization of ARPC2 protein (PMID 38598786)
- [Sodium Chloride co-treated with Furaldehyde] results in increased expression of and affects the localization of ARPC3 protein (PMID 38598786)
- [Sodium Chloride co-treated with pyrogallol 1,3-dimethyl ether] results in decreased expression of and affects the localization of ARPC3 protein (PMID 38598786)
- [Sodium Chloride co-treated with Furaldehyde] results in increased expression of ARPC5 protein (PMID 38598786)
- [Sodium Chloride co-treated with pyrogallol 1,3-dimethyl ether] results in decreased expression of ARPC5 protein (PMID 38598786)
- Sodium Chloride affects the reaction [Enkephalin, Ala(2)-MePhe(4)-Gly(5)- affects the localization of ARRB2 protein] (PMID 27030709)
- [Sodium Chloride co-treated with Furaldehyde] results in increased expression of and affects the localization of ASCC3 protein (PMID 38598786)
- [Sodium Chloride co-treated with pyrogallol 1,3-dimethyl ether] results in decreased expression of and affects the localization of ASCC3 protein (PMID 38598786)
- [Sodium Chloride co-treated with Furaldehyde] results in increased expression of and affects the localization of ASNS protein (PMID 38598786)
- [Sodium Chloride co-treated with pyrogallol 1,3-dimethyl ether] results in decreased expression of and affects the localization of ASNS protein (PMID 38598786)
- [Sodium Chloride co-treated with Furaldehyde] results in decreased expression of ASS1 protein (PMID 38598786)
- [Sodium Chloride co-treated with pyrogallol 1,3-dimethyl ether] results in increased expression of ASS1 protein (PMID 38598786)
- [Sodium Chloride co-treated with Furaldehyde] results in decreased expression of ATIC protein (PMID 38598786)
- [Sodium Chloride co-treated with Furaldehyde] results in decreased expression of ATL3 protein (PMID 38598786)
- [Sodium Chloride co-treated with Furaldehyde] results in decreased expression of and affects the localization of ATP1A1 protein (PMID 38598786)
- [Sodium Chloride co-treated with Furaldehyde] results in increased expression of ATP1A1 protein (PMID 38598786)
- [Sodium Chloride co-treated with pyrogallol 1,3-dimethyl ether] results in decreased expression of ATP1A1 protein (PMID 38598786)
- [Sodium Chloride co-treated with pyrogallol 1,3-dimethyl ether] results in increased expression of and affects the localization of ATP1A1 protein (PMID 38598786)
- [Sodium Chloride co-treated with Furaldehyde] results in decreased expression of and affects the localization of ATP1B3 protein (PMID 38598786)
- [Sodium Chloride co-treated with pyrogallol 1,3-dimethyl ether] results in decreased expression of ATP1B3 protein (PMID 38598786)
- [Sodium Chloride co-treated with pyrogallol 1,3-dimethyl ether] results in increased expression of and affects the localization of ATP1B3 protein (PMID 38598786)
- [Sodium Chloride co-treated with Furaldehyde] results in decreased expression of ATP2A1 protein (PMID 38598786)
- [Sodium Chloride co-treated with pyrogallol 1,3-dimethyl ether] results in increased expression of ATP2A1 protein (PMID 38598786)
- [Sodium Chloride co-treated with Furaldehyde] results in decreased expression of and affects the localization of ATP2B4 protein (PMID 38598786)
- [Sodium Chloride co-treated with pyrogallol 1,3-dimethyl ether] results in decreased expression of ATP2B4 protein (PMID 38598786)
- [Sodium Chloride co-treated with pyrogallol 1,3-dimethyl ether] results in increased expression of and affects the localization of ATP2B4 protein (PMID 38598786)
- [Sodium Chloride co-treated with Furaldehyde] results in increased expression of and affects the localization of ATP5F1A protein (PMID 38598786)
- [Sodium Chloride co-treated with Furaldehyde] results in increased expression of and affects the localization of ATP5F1B protein (PMID 38598786)
- [Sodium Chloride co-treated with pyrogallol 1,3-dimethyl ether] results in increased expression of ATP5F1D protein (PMID 38598786)
- [Sodium Chloride co-treated with pyrogallol 1,3-dimethyl ether] results in increased expression of ATP5IF1 protein (PMID 38598786)
- [Sodium Chloride co-treated with Furaldehyde] results in increased expression of ATP5PB protein (PMID 38598786)
- [Sodium Chloride co-treated with Furaldehyde] results in increased expression of and affects the localization of ATP5PO protein (PMID 38598786)
- [Sodium Chloride co-treated with Furaldehyde] results in increased expression of and affects the localization of ATP6V1A protein (PMID 38598786)
- [Sodium Chloride co-treated with pyrogallol 1,3-dimethyl ether] results in decreased expression of and affects the localization of ATP6V1A protein (PMID 38598786)
- [Sodium Chloride co-treated with pyrogallol 1,3-dimethyl ether] results in increased expression of and affects the localization of ATP6V1B2 protein (PMID 38598786)
- [Sodium Chloride co-treated with pyrogallol 1,3-dimethyl ether] results in increased expression of and affects the localization of ATP6V1E1 protein (PMID 38598786)
- [Sodium Chloride co-treated with Furaldehyde] results in increased expression of and affects the localization of ATXN2L protein (PMID 38598786)
- [Sodium Chloride co-treated with pyrogallol 1,3-dimethyl ether] results in decreased expression of and affects the localization of ATXN2L protein (PMID 38598786)
- [Sodium Chloride co-treated with Furaldehyde] results in decreased expression of and affects the localization of BAG3 protein (PMID 38598786)
- [Sodium Chloride co-treated with Furaldehyde] results in increased expression of BAG3 protein (PMID 38598786)
- [Sodium Chloride co-treated with pyrogallol 1,3-dimethyl ether] results in decreased expression of BAG3 protein (PMID 38598786)
- [Sodium Chloride co-treated with pyrogallol 1,3-dimethyl ether] results in increased expression of and affects the localization of BAG3 protein (PMID 38598786)
- [Sodium Chloride co-treated with Furaldehyde] results in decreased expression of and affects the localization of BAIAP2 protein (PMID 38598786)
- [Sodium Chloride co-treated with Furaldehyde] results in increased expression of BAIAP2 protein (PMID 38598786)
- [Sodium Chloride co-treated with Furaldehyde] results in decreased expression of and affects the localization of BASP1 protein (PMID 38598786)
- [Sodium Chloride co-treated with Furaldehyde] results in increased expression of BASP1 protein (PMID 38598786)
- [Sodium Chloride co-treated with pyrogallol 1,3-dimethyl ether] results in increased expression of and affects the localization of BASP1 protein (PMID 38598786)
- puerarin inhibits the reaction [Sodium Chloride results in increased expression of BAX protein] (PMID 37865300)
- SIRT1 protein promotes the reaction [puerarin inhibits the reaction [Sodium Chloride results in increased expression of BAX protein]] (PMID 37865300)
- [Sodium Chloride co-treated with Furaldehyde] results in decreased expression of and affects the localization of BCAP31 protein (PMID 38598786)
- [Sodium Chloride co-treated with pyrogallol 1,3-dimethyl ether] results in increased expression of and affects the localization of BCAP31 protein (PMID 38598786)
- puerarin inhibits the reaction [Sodium Chloride results in decreased expression of BCL2 protein] (PMID 37865300)
- SIRT1 protein promotes the reaction [puerarin inhibits the reaction [Sodium Chloride results in decreased expression of BCL2 protein]] (PMID 37865300)
- [Sodium Chloride co-treated with Furaldehyde] results in increased expression of BLVRB protein (PMID 38598786)
- [Sodium Chloride co-treated with Furaldehyde] results in decreased expression of and affects the localization of BSG protein (PMID 38598786)
- [Sodium Chloride co-treated with pyrogallol 1,3-dimethyl ether] results in increased expression of and affects the localization of BSG protein (PMID 38598786)
- [Sodium Chloride co-treated with Furaldehyde] results in decreased expression of and affects the localization of BTF3 protein (PMID 38598786)
- [Sodium Chloride co-treated with Furaldehyde] results in increased expression of BTF3 protein (PMID 38598786)
- [Sodium Chloride co-treated with pyrogallol 1,3-dimethyl ether] results in increased expression of and affects the localization of BTF3 protein (PMID 38598786)
- [Sodium Chloride co-treated with Furaldehyde] results in increased expression of and affects the localization of BZW1 protein (PMID 38598786)
- [Sodium Chloride co-treated with pyrogallol 1,3-dimethyl ether] results in decreased expression of and affects the localization of BZW1 protein (PMID 38598786)
- [Sodium Chloride co-treated with Furaldehyde] results in increased expression of C19ORF33 protein (PMID 38598786)
- [Sodium Chloride co-treated with pyrogallol 1,3-dimethyl ether] results in decreased expression of C19ORF33 protein (PMID 38598786)
- [Sodium Chloride co-treated with Furaldehyde] results in increased expression of and affects the localization of C1ORF116 protein (PMID 38598786)
